Relations of Homo sapiens NDUFS4 in PhosphoSitePlus, through Pathway Commons

NDUFS4 has its phosphorylation controlled by PRKACA [PMID 18291624, 20433953].